coenzyme f430 precursor 3 (cpd15875) in ModelSEED biochemistry

formula C42H47N6NiO14, charge -5, mass 918.0

BiGG f430p3

Formed in:
- NADH + H+ + coenzyme F430 precursor 2 <=> NAD + coenzyme f430 precursor 3 (rxn10510)
Consumed in:
- coenzyme f430 precursor 3 <=> 15,17-seco-F430-17-acid (rxn10511)